Equation: 2'-hydroxybiphenyl-2-sulfinate + H2O = biphenyl-2-ol + sulfite + H(+)
Left side:
- 2'-hydroxybiphenyl-2-sulfinate: CHEBI:18218; formula C12H9O3S, charge -1; SMILES O=S([O-])c1ccccc1-c1ccccc1O
- H2O [water]: CHEBI:15377; formula H2O, charge 0; SMILES O
Right side:
- biphenyl-2-ol: CHEBI:17043; formula C12H10O, charge 0; SMILES Oc1ccccc1-c1ccccc1
- sulfite: CHEBI:17359; formula O3S, charge -2; SMILES O=S([O-])[O-]
- H(+) [hydron]: CHEBI:15378; formula H, charge 1; SMILES [H+]
Reaction SMILES (left to right): O=S([O-])C1=CC=CC=C1C1=CC=CC=C1O.[H]O[H]>>OC1=CC=CC=C1C1=CC=CC=C1.O=S([O-])[O-].[H+]
Status: approved, chemically balanced.

Enzymes curated in Swiss-Prot (3 proteins, 3 organisms):
- Rhodococcus qingshengii: dszB (P54997; experimental; PMID:31545606, PMID:9634856)
- Rhodococcus erythropolis (Arthrobacter picolinophilus): dszB (P0DW79; curator inference; PMID:16810451)
- Rhodococcus erythropolis (strain XP): dszB (Q6WNP2; curator inference; PMID:16820450)

Literature: PMID:12147352, PMID:12801508

Enzyme classification: EC 3.13.1.3, 2'-hydroxybiphenyl-2-sulfinate desulfinase
Gene Ontology function: GO:0018740 2'-hydroxybiphenyl-2-sulfinate desulfinase activity
Cross-references: KEGG R07311; MetaCyc RXN-624
Rhea entry RHEA:12945.
